Pou2f1: innate immunity interactions
Curated in InnateDB. Organism: Mus musculus.

- Complex of 3 interactors (physical association; Cr2 dna). unspecified method, PMID 11907091; chromatin immunoprecipitation assay, spleen, PMID 17513763; electrophoretic mobility shift assay, B cell, lymphoma cell line, PMID 11907091; chromatin immunoprecipitation assay, b cell, spleen, PMID 17140663